TFAP2C
Type: protein
Organism: Homo sapiens
Identifier: Q92754
Protein name: Transcription factor AP-2 gamma

Targets:
1. TFAP2C up-regulates Pluripotency (phenotype) (indirect). PMID 31583686
2. TFAP2C increases the expression of CRABP2 by transcriptional regulation (indirect). PMID 17187826
3. TFAP2C increases the expression of ECM1 by transcriptional regulation (indirect). PMID 17187826
4. TFAP2C increases the expression of SULT1E1 by transcriptional regulation (indirect). PMID 17187826